Reaction: H(+) (MNXM1) [side 1] + ADP (MNXM40333) [side 1] + 1-octadecanoyl-sn-glycero-3-phosphocholine (MNXM734086) [side 2] + phosphate (MNXM9) [side 1] = ATP (MNXM3) [side 1] + 1-octadecanoyl-sn-glycero-3-phosphocholine (MNXM734086) [side 1] + H2O (WATER) [side 1]
Mass and charge balanced. Transport between compartments.

The same reaction in each source database:
- BiGG: ADP C10H12N5O10P2 [cytosol] + H+ [cytosol] + Phosphate [cytosol] + 1-Stearoylglycerophosphocholine [extracellular] = ATP C10H12N5O13P3 [cytosol] + H2O H2O [cytosol] + 1-Stearoylglycerophosphocholine [cytosol]
- ModelSEED: H2O [inside] + ATP [inside] + 1-18:0-lysoPC [inside] = ADP [inside] + Phosphate [inside] + H+ [inside] + 1-18:0-lysoPC [outside]
- VMH: Water [cytosol] + ATP [cytosol] + 1-Stearoylglycerophosphocholine [cytosol] => h [cytosol] + ADP [cytosol] + hydrogenphosphate [cytosol] + 1-Stearoylglycerophosphocholine [extracellular]

Names: Transport of 1-Stearoylglycerophosphocholine; Mg2+-ATPase; 3.6.3.1-RXN.ce.metaexp.CPD-8345_CPD-8345; ATP phosphohydrolase (phospholipid-flipping); aminophospholipid-transporting ATPase; flippase; phospholipid-translocating ATPase
EC numbers: 3.6.3.1 (Transferred entry: 7.6.2.1)
Source identifiers: BiGG PCHOLSTE_HSABCt, ModelSEED rxn18282, VMH PCHOLSTE_HSABCt
MetaNetX MNXR174609
